Pcbd2 (MGI:MGI:1919812)
Organism: Mus musculus
Type: Gene Ontology causal activity model

Annotated activities:
- Pcbd2 has 4-alpha-hydroxytetrahydrobiopterin dehydratase activity [direct assay: PMID 15182178]
- Pcbd2 has identical protein binding; input Pcbd2 [physical interaction: PMID 15182178]
- Pcbd2 has protein binding; input Hnf1a [physical interaction: PMID 15182178]
- Pcbd2 has protein binding; input Pcbd1 [physical interaction: PMID 15182178]
Other statements:
- Pcbd2 (located in mitochondrion) [high throughput direct assay: PMID 18614015]
- Pcbd2 (located in nucleus) [physical interaction: PMID 15182178]